One subsystem of Staphylococcus aureus N315 (BioModels MODEL2007150001), a genome-scale metabolic model of Staphylococcus aureus: 2 reactions and 2 genes.
The model assigns no subsystems; reactions are grouped by the KEGG pathway of their KEGG reaction, so a group may be only a fragment of its pathway.

- 2 Glutathione + 5(S)-HPETE ⇌ Glutathione disulfide + 5(S)-HETE + H2O in the cytosol. Glutathione: 5-HPETE oxidoreductase (EC 1.11.1.9), encoded by SA1146 or SA2414.
- 2 Glutathione + 15(S)-HPETE ⇌ Glutathione disulfide + (15S)-15-Hydroxy-5,8,11-cis-13-trans-eicosatetraenoate + H2O in the cytosol. Glutathione: 15-HPETE oxidoreductase (EC 1.11.1.9), encoded by SA1146 or SA2414.

Subsystem: Arachidonic acid metabolism